Ier3: innate immunity interactions
Curated in InnateDB. Organism: Mus musculus.

- Stat3 physically associates with Ier3 gene (physical association; Ier3 DNA). chromatin immunoprecipitation array, CD4-positive, alpha-beta T cell, spleen, PMID 20493732